Organism: Homo sapiens

Regulation collected from pathway and interaction resources:
- Binding partners, no direction known: MDFI [HINT, HuRI, IntAct; PMID 33961781, 32296183]; VWC2 [HINT, HuRI, IntAct; PMID 33961781, 32296183]

Intercellular roles and location: intracellular

Target: ZNF696
Identifier: Q9H7X3
Protein name: Zinc finger protein 696